# Gal4,4,4TRI
KEGG glycan G00281
Also called: (Gal)3 (GlcNAc)5 (Man)3

Properties
  Mass: 2006.8
  Composition: (Gal)3 (GlcNAc)5 (Man)3

References
  Chiu MH et al. Tissue targeting of multivalent Le(x)-terminated N-linked oligosaccharides in mice. J Biol Chem 270:24024-31 (1995) PMID:7592600
  Stubbs HJ et al. Preparative purification of tetraantennary oligosaccharides from human asialyl orosomucoid. Anal Biochem 247:357-65 (1997) PMID:9177699
